Organism: Mesembryanthemum crystallinum (Common ice plant) (Cryophytum crystallinum)

Sub-pathway: L-glutamate 5-semialdehyde from L-glutamate
Step 1 of 2: Delta-1-pyrroline-5-carboxylate synthase, gene P5CS, UniProt O65361, EC 2.7.2.11, 1.2.1.41
  L-glutamate + ATP = L-glutamyl 5-phosphate + ADP [RHEA:14877]
  L-glutamate 5-semialdehyde + phosphate + NADP(+) = L-glutamyl 5-phosphate + NADPH + H(+) [RHEA:19541]
  Regulation: Feedback regulated by proline.
Step 2 of 2: Delta-1-pyrroline-5-carboxylate synthase, gene P5CS, UniProt O65361, EC 2.7.2.11, 1.2.1.41
  L-glutamate + ATP = L-glutamyl 5-phosphate + ADP [RHEA:14877]
  L-glutamate 5-semialdehyde + phosphate + NADP(+) = L-glutamyl 5-phosphate + NADPH + H(+) [RHEA:19541]
  Regulation: Feedback regulated by proline.

Pathway: L-proline biosynthesis (amino-acid biosynthesis) in Mesembryanthemum crystallinum (Common ice plant) (Cryophytum crystallinum).
